# Mitochondrial central dogma

Organism: Homo sapiens
Source: MitoCarta3.0 (Rath et al. 2021, PMID:33174596)

mtRNA metabolism (76):
NSUN2, METTL8, TFAM, SLIRP, MRPS7, FASTKD5, LACTB2, MRM3, RPUSD4, ALKBH1, TOP1MT, PNPT1, PTCD2, ENDOG, TRMT5, MTPAP, TRMT1, DDX28, TEFM, FASTKD2, NSUN3, CDK5RAP1, FASTKD3, TRUB2, DUS2,
RNASEH1, QTRT1, PPA2, MRM2, GTPBP3, LRPPRC, TRIT1, HSD17B10, MTRES1, MTO1, TFB1M, MRM1, NOA1, PRORP, FASTK, TRMT61B, TRMT2B, RPUSD3, GRSF1, MYG1, THG1L, YBEY, MTERF1, MRPS9, FASTKD4,
RCC1L, TRMT10C, TRMU, ELAC2, NGRN, ERAL1, YRDC, DHX30, POLRMT, PTCD1, TFB2M, ANGEL2, METTL17, FASTKD1, METTL5, SUPV3L1, PDE12, TRNT1, OSGEPL1, NSUN4, MRPL47, REXO2, RMND1, METTL15, PUS1,
MRPL12

Translation (155):
MRPL3, METTL17, TRMT61B, PPA2, PTCD3, TACO1, MRPS15, MRPL4, MRPL37, MRPS23, MRPS9, MRPL22, MRPS5, WARS2, MRPL35, FARS2, METAP1D, PARS2, MRPS24, MRPL42, MRPL23, NGRN, MALSU1, MRPS10, MRPL19,
GADD45GIP1, TFB1M, NOA1, NSUN4, MPV17L2, VARS2, MRPL17, DAP3, MRPS18C, MRPL20, MRPL14, MRPL30, MRPS11, MRPL54, GATB, MRPL57, MRPS12, OXA1L, MRPL39, MRPS2, MRPS6, ERAL1, MTRF1, DARS2, MRPL15,
MRM3, RMND1, MTRES1, MRPL10, MTIF3, RBFA, NARS2, MRPL38, KARS1, MRPL51, MRPL32, MRPL24, MRPS33, HARS2, MRM2, AURKAIP1, FASTKD2, MTRFR, MRPS7, MRPS22, KGD4, TUFM, MRPL50, LARS2, MRPL28,
MRPL47, DDX28, MTERF3, YBEY, CARS2, MRPS31, MRPL12, MTG2, MIEF1, EXD2, GFM1, CHCHD1, MRPL11, COA3, GTPBP10, PUSL1, MARS2, YARS2, MRPS16, MRPL21, MRPL27, TARS2, MRPL41, MRPS17, MRPS30,
MRPS26, MRRF, IARS2, MRPL34, HEMK1, GATC, MRPL16, GRSF1, MRPS34, MRPL53, MRPL33, MRPL18, MRPL44, GUF1, TSFM, MRPL9, GARS1, MRPS28, MRPL49, RARS2, MRPL36, MRPL58, MTFMT, EARS2, MRPS18B,
MTRF1L, TIMM21, MRPL43, QRSL1, MTG1, MRPL55, MTERF4, MRPL46, GFM2, MRPL1, SLIRP, MRPL48, MRPL13, LRPPRC, MRPL45, MRPS35, AARS2, MRPS25, COX14, SARS2, MTIF2, MRPL40, PDF, DHX30, MRPL2,
MRPL52, MRPS18A, MRPS14, MRPS27, MRPS21

mtDNA maintenance (31):
- POLQ (DNA polymerase theta)
- METTL4 (methyltransferase 4, N6-adenosine)
- MTERF1 (mitochondrial transcription termination factor 1)
- RECQL4 (RecQ like helicase 4)
- ATAD3A (ATPase family AAA domain containing 3A)
- MUTYH (mutY DNA glycosylase)
- POLG (DNA polymerase gamma, catalytic subunit)
- ENDOG (endonuclease G)
- UNG (uracil DNA glycosylase)
- PRIMPOL (primase and DNA directed polymerase)
- LIG3 (DNA ligase 3)
- POLG2 (DNA polymerase gamma 2, accessory subunit)
- OGG1 (8-oxoguanine DNA glycosylase)
- MTERF2 (mitochondrial transcription termination factor 2)
- POLDIP2 (DNA polymerase delta interacting protein 2)
- TWNK (twinkle mtDNA helicase)
- TFB2M (transcription factor B2, mitochondrial)
- POLB (DNA polymerase beta)
- RNASEH1 (ribonuclease H1)
- ATAD3B (ATPase family AAA domain containing 3B)
- PPA2 (inorganic pyrophosphatase 2)
- TOP3A (DNA topoisomerase III alpha)
- POLRMT (RNA polymerase mitochondrial)
- PIF1 (PIF1 5'-to-3' DNA helicase)
- EXOG (exo/endonuclease G)
- SSBP1 (single stranded DNA binding protein 1)
- TOP1MT (DNA topoisomerase I mitochondrial)
- APEX1 (apurinic/apyrimidinic endodeoxyribonuclease 1)
- TFAM (transcription factor A, mitochondrial)
- MGME1 (mitochondrial genome maintenance exonuclease 1)
- DNA2 (DNA replication helicase/nuclease 2)

Parent terms: is a MitoCarta3.0 mitochondrial proteome
Child terms with annotated genes: mtRNA metabolism (76); Translation (155); mtDNA maintenance (31)
